A KEGG ortholog group

[Functional classification]
  KEGG Orthology (KO) > Brite Hierarchies > Protein families: genetic information processing > Chaperones and folding catalysts
  Enzymes > 5. Isomerases > 5.2  cis-trans-Isomerases > 5.2.1  cis-trans Isomerases (only sub-subclass identified to date) > 5.2.1.8  peptidylprolyl isomerase
  Chaperones and folding catalysts > Protein folding catalysts > Peptidyl prolyl isomerase > FKBP

This ortholog is FK506-binding protein 11.
KEGG ortholog K09576
Symbol: FKBP11
EC: 5.2.1.8

[Genes in model organisms]
  Homo sapiens (human): FKBP11
  Mus musculus (house mouse): Fkbp11
  Rattus norvegicus (rat): Fkbp11
  Danio rerio (zebrafish): fkbp11

[Cross-references]
  GO: 0005528

[References]
  Kang CB et al. FKBP family proteins: immunophilins with versatile biological functions. Neurosignals 16:318-25 (2008) doi:10.1159/000123041
